MNXR133954: reaction in the MetaNetX namespace

Reaction: N-Succinyl-D-valine (MNXM164973) = N-Succinyl-L-valine (MNXM164984)
Mass and charge balanced.
Compounds:
- N-Succinyl-D-valine (MNXM164973; sabiorkM:24617), C9H13NO4, charge 0, SMILES CC(C)[C@H](C(=O)O)N1C(=O)CCC1=O
- N-Succinyl-L-valine (MNXM164984; sabiorkM:24560), C9H13NO4, charge 0, SMILES CC(C)[C@@H](C(=O)O)N1C(=O)CCC1=O
EC numbers: 5.1.1

The same reaction in each source database:
- SABIO-RK 9738: N-Succinyl-L-valine = N-Succinyl-D-valine
